Reaction: hydrogen:coenzyme F420 oxidoreductase
KEGG reaction R03025

Equation:
Coenzyme F420 + Hydrogen <=> Reduced coenzyme F420

Compounds:
- Hydrogen (C00282, H2)
- Coenzyme F420 (C00876, C29H36N5O18P)
- Reduced coenzyme F420 (C01080, C29H38N5O18P)

Substrate-product pairs:
- Coenzyme F420 / Reduced coenzyme F420 (RC02628)

Pathways:
- Methane metabolism (map00680)
- Metabolic pathways (map01100)
- Microbial metabolism in diverse environments (map01120)

Enzymes:
- 1.12.99.2 Deleted entry (EC 1.12.98.1)

Orthologs:
- coenzyme F420 hydrogenase subunit alpha (frhA, K00440)
- coenzyme F420 hydrogenase subunit beta (frhB, K00441)
- coenzyme F420 hydrogenase subunit delta (frhD, K00442)
- coenzyme F420 hydrogenase subunit gamma (frhG, K00443)

Cross-references:
- RHEA: 23763
